TCR

Organism: Homo sapiens
Source: NetPath (Pathway Commons 12)

Steps (the source gives no order):

Step 1: Binding
Participants: VAV1, DNM2
References, PMID: 15696170

Step 2: Binding
Participants: WAS, FYB (FYB1)
References, PMID: 10747096

Step 3: Binding
Participants: CARD11, BCL10
References, PMID: 12154360, 18829987

Step 4: Binding
Participants: VAV1, LCP2
References, PMID: 9846482, 9047237

Step 5: Binding
Participants: PLCG1, LCP2
References, PMID: 9846482, 11390650

Step 6: Binding
Participants: FYB (FYB1), LCP2
References, PMID: 9115214, 10497204

Step 7: Binding
Participants: ITK, GRB2
References, PMID: 10636929

Step 8: Binding
Participants: SLA, CD247
References, PMID: 10449770

Step 9: Binding
Participants: SLA, LAT
References, PMID: 10449770

Step 10: Binding
Participants: SLA, SYK
References, PMID: 10449770

Step 11: Binding
Participants: ZAP70, SLA
References, PMID: 10449770

Step 12: Binding
Participants: ZAP70, CBLB
References, PMID: 10074432

Step 13: Binding
Participants: ZAP70, FCRL3
References, PMID: 12051764

Step 14: Binding
Participants: ITK, LCP2
References, PMID: 10636929, 10556826

Step 15: Binding
Participants: TRAT1, PIK3R2:PIK3R1
Where:
  PIK3R2:PIK3R1 = complex of PIK3R2, PIK3R1
References, PMID: 9687533

Step 16: Binding
Participants: PLCG1, GRB2
References, PMID: 7629168

Step 17: Binding
Participants: ZAP70, PLCG1
References, PMID: 7629168

Step 18: Binding
Participants: GRB2, SOS1
References, PMID: 14764585, 7629168

Step 19: Binding
Participants: CD3E, CD3D
References, PMID: 2138083

Step 20: Binding
Participants: CD3G, CD3E
References, PMID: 2138083

Step 21: Binding
Participants: TUBB, VAV1
References, PMID: 8530437

Step 22: Binding
Participants: TUBA1 (TUBA4A), VAV1
References, PMID: 8530437

Step 23: Binding
Participants: ZAP70, TUBA1 (TUBA4A)
References, PMID: 8530437

Step 24: Binding
Participants: ZAP70, TUBB
References, PMID: 8530437

Step 25: Binding
Participants: SHB, LAT
References, PMID: 12084069

Step 26: Binding
Participants: VAV1, SHB
References, PMID: 12084069

Step 27: Binding
Participants: SHB, LCP2
References, PMID: 12084069

Step 28: Binding
Participants: ZAP70, SHB
References, PMID: 12084069

Step 29: Binding
Participants: PLCG1, SOS1
References, PMID: 10940929

Step 30: Binding
Participants: PLCG1, SOS2
References, PMID: 10940929

Step 31: Binding
Participants: FYN, CBL
References, PMID: 9535867

Step 32: Binding
Participants: SYK, CBL
References, PMID: 9535867

Step 33: Binding
Participants: FYN, SYK
References, PMID: 9535867

Step 34: Binding
Participants: UNC119, LCK
References, PMID: 14757743

Step 35: Binding
Participants: FYN, UNC119
References, PMID: 14757743

Step 36: Binding
Participants: NCL (NUCLEOLIN), CD3E
References, PMID: 11115514

Step 37: Binding
Participants: NCK1, CD3E
References, PMID: 12110186

Step 38: Binding
Participants: LCK, SKAP1
References, PMID: 9195899

Step 39: Binding
Participants: PTK2, LCK
References, PMID: 9257837

Step 40: Binding
Participants: NFATC2, JUN
References, PMID: 8397339

Step 41: Binding
Participants: CD247, STAT5B
References, PMID: 9880255

Step 42: Binding
Participants: SRC, SKAP1
References, PMID: 9195899

Step 43: Binding
Participants: GRB2, SKAP1
References, PMID: 12171928

Step 44: Binding
Participants: PLCG1, GRAP
References, PMID: 8995379

Step 45: Binding
Participants: SKAP2, FYB (FYB1)
References, PMID: 9755858

Step 46: Binding
Participants: SHC1, GRAP
References, PMID: 8995379

Step 47: Binding
Participants: SOS1, GRAP
References, PMID: 8995379

Step 48: Binding
Participants: SHC1, CD247
References, PMID: 9685404, 8235613

Step 49: Binding
Participants: PTK2B, FYN
References, PMID: 10867021, 9842930, 9091579

Step 50: Binding
Participants: FYN, SKAP1
References, PMID: 12171928, 9195899

Step 51: Binding
Participants: ZAP70, LCK
References, PMID: 10318843, 9685404, 7760813

Step 52: Binding
Participants: CRKL, CBLB
References, PMID: 8683103, 12697763, 10022120

Step 53: Binding
Participants: GRB2, CBLB
References, PMID: 10022120

Step 54: Binding
Participants: PTK2B, LCK
References, PMID: 9257837, 9091579

Step 55: Binding
Participants: FYN, TXK
References, PMID: 11353545

Step 56: Binding
Participants: NCK1, PAK1
References, PMID: 9846482, 9755165

Step 57: Binding
Participants: PAK1, ARHGEF7
References, PMID: 11157752

Step 58: Binding
Participants: PTK2B, PXN
References, PMID: 9091579

Step 59: Binding
Participants: PTK2B, GRB2
References, PMID: 9091579

Step 60: Binding
Participants: WAS, PSTPIP1
References, PMID: 12530983, 14707117

Step 61: Binding
Participants: ZAP70, MUC1
References, PMID: 14766232

Step 62: Binding
Participants: CTNNB1, MUC1
References, PMID: 14766232

Step 63: Binding
Participants: LCK, MUC1
References, PMID: 14766232

Step 64: Binding
Participants: CRKL, WIPF1
References, PMID: 12504004

Step 65: Binding
Participants: ZAP70, SHC1
References, PMID: 9685404

Step 66: Binding
Participants: PTK2B, VAV1
References, PMID: 10867021

Step 67: Binding
Participants: LCK, CD8A
References, PMID: 8814252

Step 68: Binding
Participants: CD4, LCK
References, PMID: 12601806, 1835265

Step 69: Binding
Participants: LCP2:LAT, GRAP2
Where:
  LCP2:LAT = complex of LCP2, LAT
References, PMID: 10224278

Step 70: Binding
Participants: MALT1, TRAF6
References, PMID: 17948050, 15125833

Step 71: Binding
Participants: PTPN22, CBL
References, PMID: 10068674

Step 72: Binding
Participants: GAB2, PTPN11
References, PMID: 12640133, 11572860, 9885561, 15933714

Step 73: Binding
Participants: GAB2, LAT
References, PMID: 12640133, 11572860, 17043143

Step 74: Binding
Participants: ZAP70, GAB2
References, PMID: 11572860

Step 75: Binding
Participants: ZAP70, RASA1
References, PMID: 7760813

Step 76: Binding
Participants: ZAP70, ABL1
References, PMID: 7760813

Step 77: Binding
Participants: ZAP70, FYN
References, PMID: 7760813

Step 78: Binding
Participants: ZAP70, CD3E
References, PMID: 8366117, 7528772

Step 79: Binding
Participants: ZAP70, CD247
References, PMID: 16439988, 8366117, 7528772

Step 80: Binding
Participants: CRK, NEDD9
References, PMID: 9497377

Step 81: Binding
Participants: RAPGEF1, NEDD9
References, PMID: 9497377

Step 82: Binding
Participants: SHC1, ARHGDIB
References, PMID: 12386169

Step 83: Transport
Moves between compartments (not named in the source): DOK1
References, PMID: 19481264

Step 84: Transport
Moves between compartments (not named in the source): BCL10
References, PMID: 18829987

Step 85: Transport
Moves between compartments (not named in the source): NFKB1
References, PMID: 18831712

Step 86: Transport
Moves between compartments (not named in the source): NFATC1
References, PMID: 18976935

Step 87: Transport
Moves between compartments (not named in the source): NFATC2
References, PMID: 18976935

Step 88: Transport
Moves between compartments (not named in the source): DEF6
References, PMID: 18976935

Step 89: Transport
Moves between compartments (not named in the source): RELA
References, PMID: 18941215, 15128824, 18831712, 18292548

Step 90: Binding
Participants: GRAP, KHDRBS1
References, PMID: 8995379

Step 91: Binding
Participants: CD80, CTLA4
References, PMID: 7545666

Step 92: Binding
Participants: CTLA4, CD86
References, PMID: 11279501

Step 93: Binding
Participants: ZAP70, CRK
References, PMID: 10419455, 16339550

Step 94: Binding
Participants: CD3E, TRA@
References, PMID: 2138083

Step 95: Binding
Participants: PTPN6, CD5
References, PMID: 10082557

Step 96: Binding
Participants: VAV1, ARHGDIB
References, PMID: 12386169

Step 97: Binding
Participants: CD247, CTLA4
References, PMID: 9856951

Step 98: Binding
Participants: PIK3R2, CTLA4
References, PMID: 7807015

Step 99: Binding
Participants: PIK3R1, CTLA4
References, PMID: 7807015

Step 100: Binding
Participants: FYN, WAS
References, PMID: 14707117

Step 101: Binding
Participants: CRK, PIK3R2:PIK3R1
References, PMID: 11418612

Step 102: Binding
Participants: ZAP70, CRKL:WIPF1:WAS
Where:
  CRKL:WIPF1:WAS = complex of CRKL, WIPF1, WAS
References, PMID: 12504004

Step 103: Binding
Participants: LIME1, LCK
References, PMID: 14610044

Step 104: Binding
Participants: BCL10, RIPK2
References, PMID: 14638696

Step 105: Binding
Participants: PTK2B, SH2D3C
References, PMID: 12486027

Step 106: Binding
Participants: DOCK2, CD247
References, PMID: 12176041

Step 107: Binding
Participants: PTPN12, WAS
References, PMID: 14707117

Step 108: Binding
Participants: JUN, FOS
References, PMID: 8397339, 2119000

Step 109: Binding
Participants: PRKCQ, CISH
References, PMID: 10727460

Step 110: Binding
Participants: CD247, STAT5A
References, PMID: 9880255

Step 111: Binding
Participants: ZAP70, GRB2:PLCG1:SOS1
Where:
  GRB2:PLCG1:SOS1 = complex of GRB2, PLCG1, SOS1
References, PMID: 7629168

Step 112: Binding
Participants: NFATC2, JUN:FOS
Where:
  JUN:FOS = complex of JUN, FOS
References, PMID: 8397339

Step 113: Binding
Participants: CBL, YWHAQ
References, PMID: 8663231

Step 114: Binding
Participants: FYN, ITPR1
References, PMID: 8633244

Step 115: Binding
Participants: VAV3, SH3BP2
References, PMID: 14757747

Step 116: Binding
Participants: PPP3CB, NFATC2
References, PMID: 8631904

Step 117: Binding
Participants: PPP3CB, CABIN1
References, PMID: 9655484

Step 118: Binding
Participants: PTPRH, LCK
References, PMID: 12837766

Step 119: Binding
Participants: ZAP70, DEF6
References, PMID: 12648457

Step 120: Binding
Participants: VAV3, LCP2
References, PMID: 14757747, 15708849

Step 121: Binding
Participants: CEBPB, HOMER3
References, PMID: 14645007

Step 122: Binding
Participants: GRB2, PIK3R2:PIK3R1
References, PMID: 7791764

Step 123: Binding
Participants: GRB2, CBL
References, PMID: 7791764, 8626404

Step 124: Binding
Participants: CRK, CBL
References, PMID: 8626404

Step 125: Binding
Participants: CD2AP, PSTPIP1
References, PMID: 12530983

Step 126: Binding
Participants: CD2, PSTPIP1
References, PMID: 12530983

Step 127: Binding
Participants: SHC1, GRB2:SOS1
Where:
  GRB2:SOS1 = complex of GRB2, SOS1
References, PMID: 8235613

Step 128: Binding
Participants: SHC1, GRB2
References, PMID: 7529871, 8235613

Step 129: Binding
Participants: LYN, SKAP1
References, PMID: 9195899

Step 130: Binding
Participants: ZAP70, GRB2
References, PMID: 7760813, 7629168

Step 131: Binding
Participants: CD247, GRB2
References, PMID: 7629168

Step 132: Binding
Participants: MAP4K1, LAT
References, PMID: 11279207

Step 133: Binding
Participants: MAP4K1, CRKL
References, PMID: 11279207

Step 134: Binding
Participants: MAP4K1, GRB2
References, PMID: 11279207

Step 135: Binding
Participants: CRK, MAP4K1
References, PMID: 11279207

Step 136: Binding
Participants: MAP4K1, NCK1
References, PMID: 11279207

Step 137: Binding
Participants: JAK3, CD247
References, PMID: 11349123

Step 138: Binding
Participants: SYK, NFAM1
References, PMID: 15143214

Step 139: Binding
Participants: ZAP70, NFAM1
References, PMID: 15143214

Step 140: Binding
Participants: RAP1A, RASGRP2
References, PMID: 14702343

Step 141: Binding
Participants: VAV1, SH3BP2
References, PMID: 15751964

Step 142: Binding
Participants: ZAP70, CD5
References, PMID: 9378960

Step 143: Binding
Participants: LCK, SH3BP2
References, PMID: 15751964

Step 144: Binding
Participants: PTPN11, SIT1
References, PMID: 10209036

Step 145: Binding
Participants: PAG1, FYN
References, PMID: 10790433

Step 146: Binding
Participants: ZAP70, WIPF1
References, PMID: 12504004

Step 147: Binding
Participants: ABI1, WASF2
References, PMID: 15541654

Step 148: Binding
Participants: LCK, SH2D2A
References, PMID: 10553045

Step 149: Binding
Participants: SKAP1, PTPRC
References, PMID: 11909961

Step 150: Binding
Participants: SOS2, GRB2
References, PMID: 14764585

Step 151: Binding
Participants: GRAP, LCK
References, PMID: 8995379

Step 152: Binding
Participants: FYN, GRAP
References, PMID: 8995379

Step 153: Binding
Participants: NCK1, VAV1:LCP2
Where:
  VAV1:LCP2 = complex of VAV1, LCP2
References, PMID: 9846482

Step 154: Binding
Participants: NCK1, LCP2
References, PMID: 9846482

Step 155: Binding
Participants: WAS, NCK1:FYB (FYB1):LCP2
Where:
  NCK1:FYB (FYB1):LCP2 = complex of NCK1, FYB (FYB1), LCP2
References, PMID: 10747096

Step 156: Binding
Participants: EVL, FYB (FYB1)
References, PMID: 10747096

Step 157: Binding
Participants: ENAH, FYB (FYB1)
References, PMID: 10747096

Step 158: Binding
Participants: VASP, FYB (FYB1)
References, PMID: 10747096

Step 159: Binding
Participants: MAP4K1, DBNL
References, PMID: 14729663

Step 160: Binding
Participants: GIT2:PAK1, ARHGEF7
Where:
  GIT2:PAK1 = complex of GIT2, PAK1
References, PMID: 11157752

Step 161: Binding
Participants: GIT2, PAK1
References, PMID: 11157752

Step 162: Binding
Participants: GIT2, ARHGEF7
References, PMID: 11157752

Step 163: Binding
Participants: MAP2K1, MAPK1
References, PMID: 8670897

Step 164: Binding
Participants: PAK1, ARHGEF6
References, PMID: 11157752

Step 165: Binding
Participants: CARD11, ZAP70
References, PMID: 12154360

Step 166: Binding
Participants: PTPN12, PSTPIP1
References, PMID: 14707117

Step 167: Binding
Participants: WAS, PTPN12:PSTPIP1
Where:
  PTPN12:PSTPIP1 = complex of PTPN12, PSTPIP1
References, PMID: 14707117

Step 168: Binding
Participants: CD247, PTPN3
References, PMID: 14672952

Step 169: Binding
Participants: ZAP70, DUSP3
References, PMID: 12447358

Step 170: Binding
Participants: TRAT1, CD247
References, PMID: 9687533

Step 171: Binding
Participants: TRAT1, CD3E
References, PMID: 9687533

Step 172: Binding
Participants: PIK3R2:PIK3R1, LAT
References, PMID: 9489702

Step 173: Binding
Participants: CD8A, LAT
References, PMID: 10562325

Step 174: Binding
Participants: LAT, CD4
References, PMID: 10562325

Step 175: Binding
Participants: FYN, FYB (FYB1)
References, PMID: 10497204

Step 176: Binding
Participants: SLA2, CD247
References, PMID: 11891219

Step 177: Binding
Participants: ZAP70, SLA2
References, PMID: 11891219

Step 178: Binding
Participants: PLCG1, LAT
References, PMID: 9489702, 10811803

Step 179: Binding
Participants: LAT, LCP2
References, PMID: 10811803

Step 180: Binding
Participants: LAT, GRAP2
References, PMID: 9489702, 10811803

Step 181: Binding
Participants: GRAP, LAT
References, PMID: 12186560

Step 182: Binding
Participants: VAV1, LAT
References, PMID: 12186560

Step 183: Binding
Participants: SLA2, CBL
References, PMID: 11891219

Step 184: Binding
Participants: GRB2, LAT
References, PMID: 10811803, 12186560

Step 185: Binding
Participants: LAX1, PIK3R2:PIK3R1
References, PMID: 12359715

Step 186: Binding
Participants: MAP4K1, GRAP2
References, PMID: 11313918

Step 187: Binding
Participants: MAP3K8, MAP3K14
References, PMID: 10072079, 18439422

Step 188: Binding
Participants: LAX1, GRAP2
References, PMID: 12359715

Step 189: Binding
Participants: LAX1, GRB2
References, PMID: 12359715

Step 190: Binding
Participants: CD4, UNC119
References, PMID: 14757743

Step 191: Binding
Participants: CD247, UNC119
References, PMID: 14757743

Step 192: Binding
Participants: CD3E, UNC119
References, PMID: 14757743

Step 193: Binding
Participants: STK39, PRKCQ
References, PMID: 14988727

Step 194: Binding
Participants: CREBBP, CREB1
References, PMID: 11123304

Step 195: Binding
Participants: AKT1, PRKCQ
References, PMID: 11410591, 7811263

Step 196: Binding
Participants: DLG1, LCK
References, PMID: 15699074

Step 197: Transport
Moves between compartments (not named in the source): MAPK3
References, PMID: 19880579

Step 198: Transport
Moves between compartments (not named in the source): MAPK1
References, PMID: 19880579

Step 199: Transport
Moves between compartments (not named in the source): MAPK9
References, PMID: 11287617

Step 200: Transport
Moves between compartments (not named in the source): LIME1
References, PMID: 14610044

Step 201: Transport
Moves between compartments (not named in the source): MAPK8
References, PMID: 11287617

Step 202: Transport
Moves between compartments (not named in the source): REL
References, PMID: 19880579, 12595531, 9620672

Step 203: Transport
Moves between compartments (not named in the source): HDAC7A
References, PMID: 15623513

Step 204: Binding
Participants: SYK, CBLB
References, PMID: 10022120

Step 205: Binding
Participants: GRB2:LAT:DOK2 [cytoplasm], INPP5D
Where:
  GRB2:LAT:DOK2 = complex of GRB2, LAT, DOK2
References, PMID: 17043143

Step 206: Binding
Participants: PTPRC, DOK1
References, PMID: 19481264

Step 207: Binding
Participants: EGR1, RELA:NFATC1:NFATC2 [Nucleus]
Where:
  RELA:NFATC1:NFATC2 = complex of RELA, NFATC1, NFATC2
References, PMID: 19915002

Step 208: Binding
Participants: PIK3R2, ICOS
References, PMID: 16217039, 21188463

Step 209: Binding
Participants: PIK3R1, ICOS
References, PMID: 16217039, 21188463

Step 210: Binding
Participants: PIK3R1, CD28
References, PMID: 8146197, 8183372

Step 211: Binding
Participants: PIK3R2, CD28
References, PMID: 8146197, 8183372

Step 212: Binding
Participants: SHB, GRAP2
References, PMID: 12084069

Step 213: Binding
Participants: WAS, CDC42
References, PMID: 10747096

Step 214: Binding
Participants: ZAP70, PTK2B
References, PMID: 10867021

Step 215: Binding
Participants: MAP3K1, ITCH
References, PMID: 19710465

Step 216: Binding
Participants: LCP2, YWHAZ
References, PMID: 17353368

Step 217: Binding
Participants: SKAP1, RASGRP1
References, PMID: 17658605

Step 218: Binding
Participants: ZAP70, CBL
References, PMID: 8798643, 9407100

Step 219: Binding
Participants: STAT5A, TRA@
References, PMID: 9880255

Step 220: Binding
Participants: IKBKB, MAP4K1
References, PMID: 16341093

Step 221: Binding
Participants: CARD11, MAP4K1
References, PMID: 19706536

Step 222: Binding
Participants: ICOS, ICOSLG
References, PMID: 10657606

Step 223: Binding
Participants: CD80, CD28
References, PMID: 2164219

Step 224: Binding
Participants: CD28
References, PMID: 3159820

Step 225: Transport
Moves between compartments (not named in the source): STAT5B
References, PMID: 9880255

Step 226: Transport
Moves between compartments (not named in the source): STAT5A
References, PMID: 9880255

Step 227: Binding
Participants: CD247
References, PMID: 2138083

Step 228: Binding
Participants: CD3E:CD3G, TRA@:TRB@
Takes place in: plasma membrane
Where:
  CD3E:CD3G = complex of CD3E, CD3G
  TRA@:TRB@ = complex of TRA@, TRB@
References, PMID: 2138083

Step 229: Binding
Participants: TRA@:TRB@ [plasma membrane], CD3G
References, PMID: 2138083

Step 230: Binding
Participants: CD3D, TRA@:TRB@ [plasma membrane]
References, PMID: 2138083

Step 231: Binding
Participants: CD3G, TRB@
References, PMID: 2138083

Step 232: Binding
Participants: CD3D, TRB@
References, PMID: 2138083

Step 233: Binding
Participants: TRA@, CD3D
References, PMID: 2138083

Step 234: Binding
Participants: CD3E, TRA@:TRB@ [plasma membrane]
References, PMID: 2138083

Step 235: Binding
Participants: CD3E, TRB@
References, PMID: 2138083

Step 236: Binding
Participants: CD3E:CD3D, TRA@:TRB@
Takes place in: plasma membrane
Where:
  CD3E:CD3D = complex of CD3E, CD3D
References, PMID: 2138083

Step 237: Binding
Participants: TRA@, CD3G
References, PMID: 2138083

Step 238: Phosphorylation
Inputs: MAPK3
Outputs: MAPK3 {O-phospho-L-threonine at 202, O4'-phospho-L-tyrosine at 204} [cytoplasm]

Step 239: Phosphorylation
Inputs: PTTG1IP
Outputs: PTTG1IP {O4'-phospho-L-tyrosine at 174}

Step 240: Phosphorylation
Inputs: ATF2
Outputs: ATF2 {phosphorylated}

Step 241: Phosphorylation
Inputs: ENO2
Outputs: ENO2 {O4'-phospho-L-tyrosine at 44}

Step 242: Phosphorylation
Inputs: MAPK14
Outputs: MAPK14 {O4'-phospho-L-tyrosine at 182, O-phospho-L-threonine at 180} [Nucleus]
Enzyme or catalyst: MAPK14
References, PMID: 15735648, 19011223, 19324872

Step 243: Phosphorylation
Inputs: LIME1
Outputs: LIME1 {phosphorylated}
Enzyme or catalyst: LCK
References, PMID: 14610044

Step 244: Phosphorylation
Inputs: CASKIN2
Outputs: CASKIN2 {O4'-phospho-L-tyrosine at 253, O4'-phospho-L-tyrosine at 384}

Step 245: Phosphorylation
Inputs: VAV1
Outputs: VAV1 {phosphorylated}
Enzyme or catalyst: ZAP70
References, PMID: 9047237

Step 246: Phosphorylation
Inputs: ZNF404
Outputs: ZNF404 {O4'-phospho-L-tyrosine at 312}

Step 247: Phosphorylation
Inputs: LNPEP
Outputs: LNPEP {O4'-phospho-L-tyrosine at 70}

Step 248: Phosphorylation
Inputs: MSL2
Outputs: MSL2 {O4'-phospho-L-tyrosine at 20}

Step 249: Phosphorylation
Inputs: DIAPH1
Outputs: DIAPH1 {O4'-phospho-L-tyrosine at 424}

Step 250: Phosphorylation
Inputs: VAV2
Outputs: VAV2 {phosphorylated}

Step 251: Phosphorylation
Inputs: DDX3X
Outputs: DDX3X {O4'-phospho-L-tyrosine at 283}

Step 252: Phosphorylation
Inputs: FYN
Outputs: FYN {O4'-phospho-L-tyrosine at 420, O4'-phospho-L-tyrosine at 440}

Step 253: Phosphorylation
Inputs: CREB1
Outputs: CREB1 {O-phospho-L-serine at 133}

Step 254: Phosphorylation
Inputs: ATP1A1
Outputs: ATP1A1 {O4'-phospho-L-tyrosine at 260}

Step 255: Phosphorylation
Inputs: TFRC
Outputs: TFRC {O4'-phospho-L-tyrosine at 20}

Step 256: Phosphorylation
Inputs: LAX1
Outputs: LAX1 {phosphorylated}
Enzyme or catalyst: ZAP70
References, PMID: 12359715

Step 257: Phosphorylation
Inputs: STAM2
Outputs: STAM2 {O4'-phospho-L-tyrosine at 371}

Step 258: Phosphorylation
Inputs: CHUK
Outputs: CHUK {phosphorylated} [cytoplasm]

Step 259: Phosphorylation
Inputs: ITK
Outputs: ITK {O4'-phospho-L-tyrosine at 512}

Step 260: Phosphorylation
Inputs: CLTC
Outputs: CLTC {O4'-phospho-L-tyrosine at 634, O4'-phospho-L-tyrosine at 899}

Step 261: Phosphorylation
Inputs: SIT1
Outputs: SIT1 {phosphorylated}
Enzyme or catalyst: LCK
References, PMID: 10209036

Step 262: Phosphorylation
Inputs: CD7
Outputs: CD7 {O4'-phospho-L-tyrosine at 222}

Step 263: Phosphorylation
Inputs: NFKBIA
Outputs: NFKBIA {phosphorylated} [cytoplasm]

Step 264: Phosphorylation
Inputs: WIPF1
Outputs: WIPF1 {phosphorylated}
Enzyme or catalyst: PRKCQ
References, PMID: 12504004

Step 265: Phosphorylation
Inputs: ADAM9
Outputs: ADAM9 {O4'-phospho-L-tyrosine at 769}

Step 266: Phosphorylation
Inputs: STK39
Outputs: STK39 {phosphorylated}
Enzyme or catalyst: PRKCQ
References, PMID: 14988727

Step 267: Phosphorylation
Inputs: PTPN11
Outputs: PTPN11 {O4'-phospho-L-tyrosine at 62}

Step 268: Phosphorylation
Inputs: GAB2
Outputs: GAB2 {O4'-phospho-L-tyrosine at 614}
Enzyme or catalyst: ZAP70
References, PMID: 11572860

Step 269: Phosphorylation
Inputs: HNRNPH3
Outputs: HNRNPH3 {O4'-phospho-L-tyrosine at 296}

Step 270: Phosphorylation
Inputs: PKM2
Outputs: PKM2 {O4'-phospho-L-tyrosine at 105}

Step 271: Phosphorylation
Inputs: DOK1
Outputs: DOK1 {phosphorylated} [cytoplasm]

Step 272: Phosphorylation
Inputs: GAB2
Outputs: GAB2 {O4'-phospho-L-tyrosine at 266}

Step 273: Phosphorylation
Inputs: CD3D
Outputs: CD3D {O4'-phospho-L-tyrosine at 160, O4'-phospho-L-tyrosine at 149}

Step 274: Phosphorylation
Inputs: MAPK1
Outputs: MAPK1 {phosphorylated}
Enzyme or catalyst: MAP2K1
References, PMID: 8670897

Step 275: Phosphorylation
Inputs: PLCG2
Outputs: PLCG2 {O4'-phospho-L-tyrosine at 753}

Step 276: Phosphorylation
Inputs: ZDHHC17
Outputs: ZDHHC17 {O4'-phospho-L-tyrosine at 70}

Step 277: Phosphorylation
Inputs: PHLDB3
Outputs: PHLDB3 {O4'-phospho-L-tyrosine at 437}

Step 278: Phosphorylation
Inputs: ERBB2IP (ERBIN)
Outputs: ERBB2IP (ERBIN) {O4'-phospho-L-tyrosine at 1104, O4'-phospho-L-tyrosine at 1107}

Step 279: Phosphorylation
Inputs: RPS6KB1
Outputs: RPS6KB1 {phosphorylated}

Step 280: Phosphorylation
Inputs: ELMO1
Outputs: ELMO1 {O4'-phospho-L-tyrosine at 724}

Step 281: Phosphorylation
Inputs: MAPK9
Outputs: MAPK9 {phosphorylated} [cytoplasm]

Step 282: Phosphorylation
Inputs: RAF1
Outputs: RAF1 {O4'-phospho-L-tyrosine at 340, O4'-phospho-L-tyrosine at 341} [cytoplasm]

Step 283: Phosphorylation
Inputs: TRAT1
Outputs: TRAT1 {phosphorylated}
Enzyme or catalyst: FYN
References, PMID: 9687533

Step 284: Phosphorylation
Inputs: VAV1
Outputs: VAV1 {phosphorylated}
Enzyme or catalyst: LCK
References, PMID: 9047237

Step 285: Phosphorylation
Inputs: ZAP70
Outputs: ZAP70 {O-phospho-L-serine at 491, O4'-phospho-L-tyrosine at 248, O4'-phospho-L-tyrosine at 292, O4'-phospho-L-tyrosine at 493, O4'-phospho-L-tyrosine at 492}

Step 286: Phosphorylation
Inputs: DEF6
Outputs: DEF6 {O4'-phospho-L-tyrosine at 144, O4'-phospho-L-tyrosine at 133} [cytoplasm]

Step 287: Phosphorylation
Inputs: SLAMF6
Outputs: SLAMF6 {O4'-phospho-L-tyrosine at 284, O4'-phospho-L-tyrosine at 273, O4'-phospho-L-tyrosine at 286, O4'-phospho-L-tyrosine at 308}

Step 288: Phosphorylation
Inputs: ATF2
Outputs: ATF2 {O-phospho-L-threonine at 71} [cytoplasm]
Enzyme or catalyst: MAPK14
References, PMID: 19324872

Step 289: Phosphorylation
Inputs: LY9
Outputs: LY9 {O4'-phospho-L-tyrosine at 626}

Step 290: Phosphorylation
Inputs: STAT5A
Outputs: STAT5A {O4'-phospho-L-tyrosine at 694}

Step 291: Ubiquitination
Inputs: BCL10
Outputs: BCL10 {ubiquitinated lysine} [cytoplasm]

Step 292: Phosphorylation
Inputs: VAV3
Outputs: VAV3 {O4'-phospho-L-tyrosine at 173}

Step 293: Phosphorylation
Inputs: C9ORF78
Outputs: C9ORF78 {O4'-phospho-L-tyrosine at 147}

Step 294: Phosphorylation
Inputs: DPYSL2
Outputs: DPYSL2 {O4'-phospho-L-tyrosine at 499}

Step 295: Phosphorylation
Inputs: LCP2
Outputs: LCP2 {phosphorylated}
Enzyme or catalyst: LCK
References, PMID: 10477581, 9047237

Step 296: Phosphorylation
Inputs: ACLY
Outputs: ACLY {O4'-phospho-L-tyrosine at 682}

Step 297: Phosphorylation
Inputs: LAT
Outputs: LAT {phosphorylated}
Enzyme or catalyst: ZAP70
References, PMID: 12359715, 9489702, 17938199, 12186560

Step 298: Phosphorylation
Inputs: NFKBIA
Outputs: NFKBIA {phosphorylated}
Enzyme or catalyst: IKBKB
References, PMID: 15128824

Step 299: Phosphorylation
Inputs: SDCBP
Outputs: SDCBP {O4'-phospho-L-tyrosine at 56}

Step 300: Phosphorylation
Inputs: ANXA2
Outputs: ANXA2 {O4'-phospho-L-tyrosine at 42}

Step 301: Phosphorylation
Inputs: NEDD9
Outputs: NEDD9 {phosphorylated}

Step 302: Phosphorylation
Inputs: GSK3B
Outputs: GSK3B {O4'-phospho-L-tyrosine at 216, O-phospho-L-serine at 219}

Step 303: Phosphorylation
Inputs: LCK
Outputs: LCK {O4'-phospho-L-tyrosine at 505, O4'-phospho-L-tyrosine at 192}

Step 304: Phosphorylation
Inputs: GOLGA5
Outputs: GOLGA5 {O4'-phospho-L-tyrosine at 54}

Step 305: Phosphorylation
Inputs: HSP90AB1
Outputs: HSP90AB1 {O4'-phospho-L-tyrosine at 484}

Step 306: Phosphorylation
Inputs: MAP4K1
Outputs: MAP4K1 {phosphorylated}

Step 307: Phosphorylation
Inputs: CDK1
Outputs: CDK1 {O-phospho-L-threonine at 14, O4'-phospho-L-tyrosine at 19, O4'-phospho-L-tyrosine at 15} [cytoplasm]

Step 308: Phosphorylation
Inputs: HDAC7A
Outputs: HDAC7A {phosphorylated}
Enzyme or catalyst: PRKD2
References, PMID: 15623513

Step 309: Phosphorylation
Inputs: CD247
Outputs: CD247 {O4'-phospho-L-tyrosine at 83, O4'-phospho-L-tyrosine at 111, O4'-phospho-L-tyrosine at 153, O4'-phospho-L-tyrosine at 123, O4'-phospho-L-tyrosine at 142, O4'-phospho-L-tyrosine at 72}

Step 310: Phosphorylation
Inputs: ACP1
Outputs: ACP1 {phosphorylated}

Step 311: Phosphorylation
Inputs: SHC1
Outputs: SHC1 {O4'-phospho-L-tyrosine at 350, O4'-phospho-L-tyrosine at 349}
Enzyme or catalyst: ZAP70
References, PMID: 9685404

Step 312: Phosphorylation
Inputs: AHCY
Outputs: AHCY {O4'-phospho-L-tyrosine at 193}

Step 313: Phosphorylation
Inputs: DBNL
Outputs: DBNL {O4'-phospho-L-tyrosine at 353, O4'-phospho-L-tyrosine at 343}
Enzyme or catalyst: ZAP70
References, PMID: 14557276

Step 314: Phosphorylation
Inputs: PTPRA
Outputs: PTPRA {O4'-phospho-L-tyrosine at 798}

Step 315: Phosphorylation
Inputs: EIF3M
Outputs: EIF3M {O4'-phospho-L-tyrosine at 351}

Step 316: Phosphorylation
Inputs: NFKBIA
Outputs: NFKBIA {phosphorylated}
Enzyme or catalyst: CHUK
References, PMID: 15128824

Step 317: Protein cleavage
Inputs: NFKBIA
Outputs: NFKBIA [cytoplasm]

Step 318: Phosphorylation
Inputs: FLNB
Outputs: FLNB {O4'-phospho-L-tyrosine at 2533}

Step 319: Phosphorylation
Inputs: PECAM1
Outputs: PECAM1 {O4'-phospho-L-tyrosine at 713}

Step 320: Phosphorylation
Inputs: RELA
Outputs: RELA {O-phospho-L-serine at 536} [cytoplasm]

Step 321: Phosphorylation
Inputs: PTK2B
Outputs: PTK2B {phosphorylated}
Enzyme or catalyst: PTK2B
References, PMID: 9091579

Step 322: Phosphorylation
Inputs: CBL
Outputs: CBL {O-phospho-L-serine at 667, O-phospho-L-serine at 669, O4'-phospho-L-tyrosine at 674}

Step 323: Phosphorylation
Inputs: PI4KA
Outputs: PI4KA {O4'-phospho-L-tyrosine at 1096}

Step 324: Phosphorylation
Inputs: PGAM1
Outputs: PGAM1 {O4'-phospho-L-tyrosine at 26}

Step 325: Phosphorylation
Inputs: EPHA3
Outputs: EPHA3 {O4'-phospho-L-tyrosine at 779}

Step 326: Phosphorylation
Inputs: FYB (FYB1)
Outputs: FYB (FYB1) {phosphorylated}
Enzyme or catalyst: FYN
References, PMID: 9671755, 7504057, 9207119, 10497204

Step 327: Phosphorylation
Inputs: CD247
Outputs: CD247 {phosphorylated}
Enzyme or catalyst: LCK
References, PMID: 9047237

Step 328: Phosphorylation
Inputs: WAS
Outputs: WAS {O4'-phospho-L-tyrosine at 291}

Step 329: Phosphorylation
Inputs: SYK
Outputs: SYK {phosphorylated}

Step 330: Phosphorylation
Inputs: MTMR10
Outputs: MTMR10 {O4'-phospho-L-tyrosine at 708}

Step 331: Phosphorylation
Inputs: LCP2
Outputs: LCP2 {O-phospho-L-serine at 376, O4'-phospho-L-tyrosine at 113, O4'-phospho-L-tyrosine at 128} [cytoplasm]

Step 332: Phosphorylation
Inputs: DDX49
Outputs: DDX49 {O4'-phospho-L-tyrosine at 223}

Step 333: Phosphorylation
Inputs: FYB (FYB1)
Outputs: FYB (FYB1) {O4'-phospho-L-tyrosine at 571}

Step 334: Ubiquitination
Inputs: MAP3K1
Outputs: MAP3K1 {ubiquitinated lysine}
Enzyme or catalyst: DTX1
References, PMID: 15684388

Step 335: Phosphorylation
Inputs: PLCG1
Outputs: PLCG1 {O4'-phospho-L-tyrosine at 783, O4'-phospho-L-tyrosine at 775, O4'-phospho-L-tyrosine at 771} [cytoplasm]

Step 336: Phosphorylation
Inputs: TXNRD1
Outputs: TXNRD1 {O4'-phospho-L-tyrosine at 179, O4'-phospho-L-tyrosine at 183}

Step 337: Phosphorylation
Inputs: NR4A1
Outputs: NR4A1 {phosphorylated} [cytoplasm]

Step 338: Phosphorylation
Inputs: ATP1A3
Outputs: ATP1A3 {O4'-phospho-L-tyrosine at 549, O4'-phospho-L-tyrosine at 548}

Step 339: Phosphorylation
Inputs: STK4
Outputs: STK4 {O4'-phospho-L-tyrosine at 433}

Step 340: Phosphorylation
Inputs: GRLF1 (ARHGAP35)
Outputs: GRLF1 (ARHGAP35) {O4'-phospho-L-tyrosine at 1105}

Step 341: Phosphorylation
Inputs: LAT
Outputs: LAT {O4'-phospho-L-tyrosine at 81}

Step 342: Phosphorylation
Inputs: MAPK1
Outputs: MAPK1 {O4'-phospho-L-tyrosine at 187, O-phospho-L-threonine at 185} [cytoplasm]

Step 343: Phosphorylation
Inputs: CRKL
Outputs: CRKL {O4'-phospho-L-tyrosine at 251}

Step 344: Phosphorylation
Inputs: ITPR1
Outputs: ITPR1 {phosphorylated} [cytoplasm]

Step 345: Phosphorylation
Inputs: CD82
Outputs: CD82 {O4'-phospho-L-tyrosine at 261}

Step 346: Phosphorylation
Inputs: SH2B3
Outputs: SH2B3 {phosphorylated}
Enzyme or catalyst: LCK
References, PMID: 9169414, 10799879

Step 347: Phosphorylation
Inputs: ZAP70
Outputs: ZAP70 {O4'-phospho-L-tyrosine at 474}
Enzyme or catalyst: LCK
References, PMID: 9685404

Step 348: Phosphorylation
Inputs: MUC1
Outputs: MUC1 {phosphorylated}
Enzyme or catalyst: ZAP70
References, PMID: 14766232

Step 349: Phosphorylation
Inputs: RAN
Outputs: RAN {O4'-phospho-L-tyrosine at 147}

Step 350: Phosphorylation
Inputs: GDI2
Outputs: GDI2 {O4'-phospho-L-tyrosine at 203}

Step 351: Phosphorylation
Inputs: MAP2K1
Outputs: MAP2K1 {phosphorylated}

Step 352: Phosphorylation
Inputs: WAS
Outputs: WAS {O4'-phospho-L-tyrosine at 291}
Enzyme or catalyst: FYN
References, PMID: 14707117

Step 353: Phosphorylation
Inputs: BMF
Outputs: BMF {O4'-phospho-L-tyrosine at 102}

Step 354: Phosphorylation
Inputs: CTLA4
Outputs: CTLA4 {phosphorylated}
Enzyme or catalyst: LCK
References, PMID: 9398332

Step 355: Phosphorylation
Inputs: MAP3K1
Outputs: MAP3K1 {O-phospho-L-threonine at 1400} [cytoplasm]

Step 356: Phosphorylation
Inputs: AKT1
Outputs: AKT1 {O-phospho-L-serine at 473}

Step 357: Phosphorylation
Inputs: ELP3
Outputs: ELP3 {O4'-phospho-L-tyrosine at 329}

Step 358: Phosphorylation
Inputs: MAPK11
Outputs: MAPK11 {O4'-phospho-L-tyrosine at 182, O-phospho-L-threonine at 180} [cytoplasm]
Enzyme or catalyst: MAPK11
References, PMID: 15735648, 19324872

Step 359: Protein cleavage
Inputs: NFKBIB
Outputs: NFKBIB [cytoplasm]

Step 360: Phosphorylation
Inputs: DYRK1B
Outputs: DYRK1B {O4'-phospho-L-tyrosine at 273}

Step 361: Phosphorylation
Inputs: DUSP3
Outputs: DUSP3 {O4'-phospho-L-tyrosine at 138}
Enzyme or catalyst: ZAP70
References, PMID: 12447358

Step 362: Phosphorylation
Inputs: VAV1
Outputs: VAV1 {phosphorylated}
Enzyme or catalyst: FYN
References, PMID: 9047237

Step 363: Protein cleavage
Inputs: BCL10
Outputs: BCL10 [cytoplasm]

Step 364: Phosphorylation
Inputs: TRIM25
Outputs: TRIM25 {O4'-phospho-L-tyrosine at 278}

Step 365: Phosphorylation
Inputs: TUBA1A
Outputs: TUBA1A {O4'-phospho-L-tyrosine at 224, O4'-phospho-L-tyrosine at 272}

Step 366: Phosphorylation
Inputs: OGN
Outputs: OGN {O4'-phospho-L-tyrosine at 196}

Step 367: Phosphorylation
Inputs: MPZL1
Outputs: MPZL1 {O4'-phospho-L-tyrosine at 263}

Step 368: Phosphorylation
Inputs: LDHB
Outputs: LDHB {O4'-phospho-L-tyrosine at 240}

Step 369: Phosphorylation
Inputs: MAPK7
Outputs: MAPK7 {O4'-phospho-L-tyrosine at 221, O-phospho-L-threonine at 219}

Step 370: Phosphorylation
Inputs: LPXN
Outputs: LPXN {O4'-phospho-L-tyrosine at 27}

Step 371: Phosphorylation
Inputs: DOK2
Outputs: DOK2 {O4'-phospho-L-tyrosine at 299}

Step 372: Phosphorylation
Inputs: STAT4
Outputs: STAT4 {O-phospho-L-serine at 721} [cytoplasm]
Enzyme or catalyst: MAPK14
References, PMID: 19324872

Step 373: Phosphorylation
Inputs: CYFIP1
Outputs: CYFIP1 {O4'-phospho-L-tyrosine at 108}

Step 374: Phosphorylation
Inputs: G6PD
Outputs: G6PD {O4'-phospho-L-tyrosine at 533}

Step 375: Phosphorylation
Inputs: TEC
Outputs: TEC {O4'-phospho-L-tyrosine at 519}

Step 376: Phosphorylation
Inputs: LAX1
Outputs: LAX1 {phosphorylated}
Enzyme or catalyst: SYK
References, PMID: 12359715

Step 377: Phosphorylation
Inputs: SNRNP70
Outputs: SNRNP70 {O4'-phospho-L-tyrosine at 126}

Step 378: Phosphorylation
Inputs: ACTR10
Outputs: ACTR10 {O4'-phospho-L-tyrosine at 4}

Step 379: Phosphorylation
Inputs: PARD3
Outputs: PARD3 {O4'-phospho-L-tyrosine at 489, O4'-phospho-L-tyrosine at 719}

Step 380: Phosphorylation
Inputs: LDHA
Outputs: LDHA {O4'-phospho-L-tyrosine at 39, O4'-phospho-L-tyrosine at 268}

Step 381: Phosphorylation
Inputs: PIK3AP1
Outputs: PIK3AP1 {O4'-phospho-L-tyrosine at 694}

Step 382: Phosphorylation
Inputs: ITSN2
Outputs: ITSN2 {O4'-phospho-L-tyrosine at 968, O4'-phospho-L-tyrosine at 553} [cytoplasm]

Step 383: Phosphorylation
Inputs: CGN
Outputs: CGN {O4'-phospho-L-tyrosine at 105}

Step 384: Phosphorylation
Inputs: RPS6KA5
Outputs: RPS6KA5 {O-phospho-L-threonine at 581} [cytoplasm]

Step 385: Phosphorylation
Inputs: PRKD1
Outputs: PRKD1 {phosphorylated}

Step 386: Phosphorylation
Inputs: SIT1
Outputs: SIT1 {phosphorylated}
Enzyme or catalyst: FYN
References, PMID: 10209036

Step 387: Phosphorylation
Inputs: CD5
Outputs: CD5 {O4'-phospho-L-tyrosine at 453}

Step 388: Phosphorylation
Inputs: SIT1
Outputs: SIT1 {O4'-phospho-L-tyrosine at 95, O4'-phospho-L-tyrosine at 90, O4'-phospho-L-tyrosine at 148, O4'-phospho-L-tyrosine at 169}

Step 389: Phosphorylation
Inputs: IKBKB
Outputs: IKBKB {phosphorylated} [cytoplasm]

Step 390: Phosphorylation
Inputs: ITK
Outputs: ITK {O4'-phospho-L-tyrosine at 512} [cytoplasm]
Enzyme or catalyst: LCK
References, PMID: 20519342, 9312162

Step 391: Phosphorylation
Inputs: MAPK14
Outputs: MAPK14 {O4'-phospho-L-tyrosine at 182, O-phospho-L-threonine at 180} [Nucleus]

Step 392: Phosphorylation
Inputs: SHC1
Outputs: SHC1 {O4'-phospho-L-tyrosine at 428}

Step 393: Phosphorylation
Inputs: ZAP70
Outputs: ZAP70 {phosphorylated}
Enzyme or catalyst: ZAP70
References, PMID: 10704231, 7760813

Step 394: Phosphorylation
Inputs: SKAP1
Outputs: SKAP1 {O4'-phospho-L-tyrosine at 142}

Step 395: Phosphorylation
Inputs: LAT
Outputs: LAT {phosphorylated}
Enzyme or catalyst: ITK
References, PMID: 12186560

Step 396: Phosphorylation
Inputs: LCP2
Outputs: LCP2 {phosphorylated}
Enzyme or catalyst: FYN
References, PMID: 9047237

Step 397: Phosphorylation
Inputs: CD3G
Outputs: CD3G {O4'-phospho-L-tyrosine at 160}

Step 398: Phosphorylation
Inputs: VAV1
Outputs: VAV1 {phosphorylated} [cytoplasm]

Step 399: Phosphorylation
Inputs: TUBB
Outputs: TUBB {O4'-phospho-L-tyrosine at 340, O4'-phospho-L-tyrosine at 50}

Step 400: Phosphorylation
Inputs: SKAP1
Outputs: SKAP1 {phosphorylated}
Enzyme or catalyst: FYN
References, PMID: 12171928

Step 401: Phosphorylation
Inputs: ADA
Outputs: ADA {O4'-phospho-L-tyrosine at 348}

Step 402: Phosphorylation
Inputs: DUSP3
Outputs: DUSP3 {O4'-phospho-L-tyrosine at 138}
Enzyme or catalyst: SYK
References, PMID: 12447358

Step 403: Phosphorylation
Inputs: PKP4
Outputs: PKP4 {O4'-phospho-L-tyrosine at 415, O4'-phospho-L-tyrosine at 372}

Step 404: Phosphorylation
Inputs: PGM1
Outputs: PGM1 {O4'-phospho-L-tyrosine at 353}

Step 405: Phosphorylation
Inputs: EPRS (EPRS1)
Outputs: EPRS (EPRS1) {O4'-phospho-L-tyrosine at 827}

Step 406: Phosphorylation
Inputs: TXK
Outputs: TXK {O4'-phospho-L-tyrosine at 420}
Enzyme or catalyst: FYN
References, PMID: 11353545

Step 407: Phosphorylation
Inputs: DGKA
Outputs: DGKA {O4'-phospho-L-tyrosine at 335} [cytoplasm]

Step 408: Phosphorylation
Inputs: NFAM1
Outputs: NFAM1 {phosphorylated}
Enzyme or catalyst: ZAP70
References, PMID: 15143214

Step 409: Phosphorylation
Inputs: SH2D3C
Outputs: SH2D3C {phosphorylated}

Step 410: Phosphorylation
Inputs: TRAT1
Outputs: TRAT1 {phosphorylated}
Enzyme or catalyst: LCK
References, PMID: 9687533

Step 411: Ubiquitination
Inputs: MAP3K1
Outputs: MAP3K1 {ubiquitinated lysine} [cytoplasm]

Step 412: Phosphorylation
Inputs: CD247
Outputs: CD247 {phosphorylated}
Enzyme or catalyst: FYN
References, PMID: 9047237

Step 413: Phosphorylation
Inputs: WDR1
Outputs: WDR1 {O4'-phospho-L-tyrosine at 238}

Step 414: Phosphorylation
Inputs: ITPR1
Outputs: ITPR1 {phosphorylated}
Enzyme or catalyst: FYN
References, PMID: 8633244, 14761954

Step 415: Phosphorylation
Inputs: MAPK8
Outputs: MAPK8 {phosphorylated} [cytoplasm]

Step 416: Phosphorylation
Inputs: PAG1
Outputs: PAG1 {O4'-phospho-L-tyrosine at 227, O-phospho-L-serine at 353, O4'-phospho-L-tyrosine at 417, O4'-phospho-L-tyrosine at 359}

Step 417: Phosphorylation
Inputs: KIRREL (KIRREL1)
Outputs: KIRREL (KIRREL1) {O4'-phospho-L-tyrosine at 724}

Step 418: Phosphorylation
Inputs: PRKCD
Outputs: PRKCD {O4'-phospho-L-tyrosine at 313, O-phospho-L-threonine at 507} [cytoplasm]

Step 419: Phosphorylation
Inputs: DYRK1A
Outputs: DYRK1A {O4'-phospho-L-tyrosine at 145}

Step 420: Phosphorylation
Inputs: BCL10
Outputs: BCL10 {phosphorylated}

Step 421: Phosphorylation
Inputs: STAT1
Outputs: STAT1 {O-phospho-L-serine at 727}

Step 422: Phosphorylation
Inputs: NFKBIB
Outputs: NFKBIB {phosphorylated} [cytoplasm]

Step 423: Phosphorylation
Inputs: DOK1
Outputs: DOK1 {O4'-phospho-L-tyrosine at 409}

Step 424: Phosphorylation
Inputs: CALM1
Outputs: CALM1 {O4'-phospho-L-tyrosine at 100}

Step 425: Phosphorylation
Inputs: LCP2
Outputs: LCP2 {phosphorylated}
Enzyme or catalyst: ZAP70
References, PMID: 17938199, 9047237

Step 426: Phosphorylation
Inputs: TSG101
Outputs: TSG101 {O4'-phospho-L-tyrosine at 390}

Step 427: Phosphorylation
Inputs: UBASH3B
Outputs: UBASH3B {O4'-phospho-L-tyrosine at 19}

Step 428: Phosphorylation
Inputs: ANXA11
Outputs: ANXA11 {O4'-phospho-L-tyrosine at 279}

Step 429: Phosphorylation
Inputs: HGS
Outputs: HGS {O4'-phospho-L-tyrosine at 216}

Step 430: Phosphorylation
Inputs: C10ORF28 (R3HCC1L)
Outputs: C10ORF28 (R3HCC1L) {O4'-phospho-L-tyrosine at 218}

Step 431: Phosphorylation
Inputs: LAX1
Outputs: LAX1 {O4'-phospho-L-tyrosine at 93}

Step 432: Phosphorylation
Inputs: DNAJB1
Outputs: DNAJB1 {O4'-phospho-L-tyrosine at 176}

Step 433: Phosphorylation
Inputs: NFAM1
Outputs: NFAM1 {phosphorylated}
Enzyme or catalyst: SYK
References, PMID: 15143214

Step 434: Phosphorylation
Inputs: CD84
Outputs: CD84 {O4'-phospho-L-tyrosine at 279, O4'-phospho-L-tyrosine at 299}

Step 435: Phosphorylation
Inputs: SH2B3
Outputs: SH2B3 {phosphorylated}
Enzyme or catalyst: ZAP70
References, PMID: 9169414

Step 436: Phosphorylation
Inputs: CD3E
Outputs: CD3E {O4'-phospho-L-tyrosine at 188, O4'-phospho-L-tyrosine at 199}

Step 437: Phosphorylation
Inputs: LAX1
Outputs: LAX1 {phosphorylated}
Enzyme or catalyst: LCK
References, PMID: 12359715

Step 438: Phosphorylation
Inputs: MUC1
Outputs: MUC1 {phosphorylated}
Enzyme or catalyst: LCK
References, PMID: 14766232

Step 439: Phosphorylation
Inputs: ARHGEF2
Outputs: ARHGEF2 {O4'-phospho-L-tyrosine at 894}

Step 440: Phosphorylation
Inputs: PLCG1
Outputs: PLCG1 {phosphorylated} [cytoplasm]
Enzyme or catalyst: ITK
References, PMID: 20519342, 10586033

Step 441: Phosphorylation
Inputs: PRPF4B (PRP4K)
Outputs: PRPF4B (PRP4K) {O4'-phospho-L-tyrosine at 849}

Step 442: Phosphorylation
Inputs: ACBD6
Outputs: ACBD6 {O4'-phospho-L-tyrosine at 69}

Step 443: Phosphorylation
Inputs: ACTA1
Outputs: ACTA1 {O4'-phospho-L-tyrosine at 93}

Step 444: Phosphorylation
Inputs: JUN
Outputs: JUN {phosphorylated}
Enzyme or catalyst: MAPK9
References, PMID: 7486667

Step 445: Phosphorylation
Inputs: FER
Outputs: FER {O4'-phospho-L-tyrosine at 714}

Step 446: Phosphorylation
Inputs: MAP2K2
Outputs: MAP2K2 {phosphorylated}

Step 447: Ubiquitination
Inputs: MALT1
Outputs: MALT1 {ubiquitinated lysine} [cytoplasm]

Step 448: Phosphorylation
Inputs: CCT8
Outputs: CCT8 {O4'-phospho-L-tyrosine at 30}

Step 449: Phosphorylation
Inputs: GAB2
Outputs: GAB2 {phosphorylated}
Enzyme or catalyst: LCK
References, PMID: 11572860

Step 450: Phosphorylation
Inputs: PRKCQ
Outputs: PRKCQ {phosphorylated} [cytoplasm]

Step 451: Phosphorylation
Inputs: BDH1
Outputs: BDH1 {O4'-phospho-L-tyrosine at 248}

Step 452: Phosphorylation
Inputs: CTLA4
Outputs: CTLA4 {phosphorylated}
Enzyme or catalyst: FYN
References, PMID: 10694513

Step 453: Phosphorylation
Inputs: CARD11
Outputs: CARD11 {phosphorylated} [cytoplasm]
Enzyme or catalyst: MAP4K1
References, PMID: 19706536

Step 454: Phosphorylation
Inputs: PIK3C2B
Outputs: PIK3C2B {O4'-phospho-L-tyrosine at 228}

Participating genes (261): ABI1, ABL1, ACBD6, ACLY, ACP1, ACTA1, ACTR10, ADA, ADAM9, AHCY, AKT1, ANXA11, ANXA2, ARHGAP35, ARHGDIB, ARHGEF2, ARHGEF6, ARHGEF7, ATF2, ATP1A1, ATP1A3, BCL10, BDH1, BMF, C9orf78, CABIN1, CALM1, CARD11, CASKIN2, CBL, CBLB, CCT8, CD2, CD247, CD28, CD2AP, CD3D, CD3E, CD3G, CD4, CD5, CD7, CD80, CD82, CD84, CD86, CD8A, CDC42, CDK1, CEBPB, CGN, CHUK, CISH, CLTC, CREB1, CREBBP, CRK, CRKL, CTLA4, CTNNB1, CYFIP1, DBNL, DDX3X, DDX49, DEF6, DGKA, DIAPH1, DLG1, DNAJB1, DNM2, DOCK2, DOK1, DOK2, DPYSL2, DTX1, DUSP3, DYRK1A, DYRK1B, EGR1, EIF3M, ELMO1, ELP3, ENAH, ENO2, EPHA3, EPRS1, ERBIN, EVL, FCRL3, FER, FLNB, FOS, FYB1, FYN, G6PD, GAB2, GDI2, GIT2, GOLGA5, GRAP, GRAP2, GRB2, GSK3B, HDAC7, HGS, HNRNPH3, HOMER3, HSP90AB1, ICOS, ICOSLG, IKBKB, INPP5D, ITCH, ITK, ITPR1, ITSN2, JAK3, JUN, KHDRBS1, KIRREL1, LAT, LAX1, LCK, LCP2, LDHA, LDHB, LIME1, LNPEP, LPXN, LY9, LYN, MALT1, MAP2K1, MAP2K2, MAP3K1, MAP3K14, MAP3K8, MAP4K1, MAPK1, MAPK11, MAPK14, MAPK3, MAPK7, MAPK8, MAPK9, MPZL1, MSL2, MTMR10, MUC1, NCK1, NEDD9, NFAM1, NFATC1, NFATC2, NFKB1, NFKBIA, NFKBIB, NR4A1, NUCLEOLIN, OGN, PAG1, PAK1, PARD3, PECAM1, PGAM1, PGM1, PHLDB3, PI4KA, PIK3AP1, PIK3C2B, PIK3R1, PIK3R2, PKM, PKP4, PLCG1, PLCG2, PPP3CB, PRKCD, PRKCQ, PRKD1, PRKD2, PRP4K, PSTPIP1, PTK2, PTK2B, PTPN11, PTPN12, PTPN22, PTPN3, PTPN6, PTPRA, PTPRC, PTPRH, PTTG1IP, PXN, R3HCC1L, RAF1, RAN, RAP1A, RAPGEF1, RASA1, RASGRP1, RASGRP2, REL, RELA, RIPK2, RPS6KA5, RPS6KB1, SDCBP, SH2B3, SH2D2A, SH2D3C, SH3BP2, SHB, SHC1, SIT1, SKAP1, SKAP2, SLA, SLA2, SLAMF6, SNRNP70, SOS1, SOS2, SRC, STAM2, STAT1, STAT4, STAT5A, STAT5B, STK39, STK4, SYK, TEC, TFRC, TRA, TRAF6, TRAT1, TRB, TRIM25, TSG101, TUBA1A, TUBA4A, TUBB, TXK, TXNRD1, UBASH3B, UNC119, VASP, VAV1, VAV2, VAV3, WAS, WASF2, WDR1, WIPF1, YWHAQ, YWHAZ, ZAP70, ZDHHC17, ZNF404